Organism: Bos taurus
Type: enzyme
EC: 6.3.4.13, 6.3.3.1, 2.1.2.2
General function: Nucleotide transport and metabolism

Reactions
Adenosine triphosphate + 5-Phosphoribosylamine + Glycine => ADP + Hydrogen phosphate + Glycineamideribotide
N10-Formyl-THF + Glycineamideribotide => Tetrahydrofolic acid + 5'-Phosphoribosyl-N-formylglycinamide

Associated metabolites
Glycine; N10-Formyl-THF; 5-Phosphoribosylamine; 5-Aminoimidazole ribonucleotide; Manganese; ADP; Tetrahydrofolic acid; Glycineamideribotide

Pathways
5-amino-1-(5-phospho-D-ribosyl)imidazole from N(2)-formyl-N(1)-(5-phospho-D-ribosyl)glycinamide: step 2/2.; IMP biosynthesis via de novo pathway; N(1)-(5-phospho-D-ribosyl)glycinamide from 5-phospho-alpha-D-ribose 1-diphosphate: step 2/2.; N(2)-formyl-N(1)-(5-phospho-D-ribosyl)glycinamide from N(1)-(5-phospho-D-ribosyl)glycinamide (10-formyl THF route): step 1/1; PATHWAY: Purine metabolism; Purine Metabolism (SMP0087239)

Protein: Trifunctional purine biosynthetic protein adenosine-3 (gene GART, UniProt Q59A32, BMDBP00600, locus 1q12.1-q12.2)